Apod (MGI:MGI:88056)
GO-CAM causal activity model. Organism: Mus musculus.

Other statements:
- Apod (located in intracellular anatomical structure) [PMID 11744388]